The Leptin-Mediated MAPK/ERK Signaling Pathway on Collagen II Expression in Knee Cartilage of Newborn Male Mice from Obese Maternal Offspring
Effects of the Leptin-Mediated MAPK/ERK Signaling Pathway on Collagen II Expression in Knee Cartilage of Newborn Male Mice from Obese Maternal Offspring. Wenji Wang, et al. Biomolecules. 2022 Mar;12(3):477. PMC8946789, F8

Possible mechanism of maternal obesity-induced cartilage damage in the newborn male mice.

Automatic matches of the figure's words to Homo sapiens gene names (unchecked): SOX9, RUNX2, MMP1, TIMP1
Automatic matches of the figure's words to Mus musculus gene names (unchecked): Sox9, Runx2, Timp1
